FMNL1 (formin-like 1)
Signalling relations curated in SPIKE. Organism: Homo sapiens.

Interacts with: XRCC6 (IP) [PMID 16169070]; GAS7 [PMID 16055720]; RAC1 (IP) [PMID 16189514]; PFN1 (IP) [PMID 16189514]; PRPF40A (IP) [PMID 15231748, 16713569]